# biotin---[acetyl-CoA-carboxylase] ligase / type III pantothenate kinase
KEGG ortholog K01947
Symbol: birA-coaX
EC: 6.3.4.15, 2.7.1.33

## Reactions catalysed
* ATP + Biotin <=> Diphosphate + Biotinyl-5'-AMP (R01074)
* ATP + Pantetheine <=> ADP + Pantetheine 4'-phosphate (R02971)
* ATP + Pantothenate <=> ADP + D-4'-Phosphopantothenate (R03018)
* ATP + N-((R)-Pantothenoyl)-L-cysteine <=> ADP + (R)-4'-Phosphopantothenoyl-L-cysteine (R04391)
* Biotinyl-5'-AMP + Apo-[carboxylase] <=> AMP + Holo-[carboxylase] (R05145)

## Pathways
* Pantothenate and CoA biosynthesis (map00770)
* Biotin metabolism (map00780)
* Metabolic pathways (map01100)
* Biosynthesis of cofactors (map01240)

## Modules
* Coenzyme A biosynthesis, pantothenate => CoA (M00120)

## Functional classification
* Enzymes > 2. Transferases > 2.7  Transferring phosphorus-containing groups > 2.7.1  Phosphotransferases with an alcohol group as acceptor > 2.7.1.33  pantothenate kinase
* Enzymes > 6. Ligases > 6.3  Forming carbon-nitrogen bonds > 6.3.4  Other carbon-nitrogen ligases > 6.3.4.15  biotin---[biotin carboxyl-carrier protein] ligase

## Cross-references
* COG: COG0340 COG1521
* GO: 0004077 0004594
